Activation, PPARα leads to Increase, hepatocellular adenomas and carcinomas
Key event relationship 2253, AOP-Wiki
Upstream event: Activation, PPARα
Downstream event: Increase, hepatocellular adenomas and carcinomas

Part of:
- PPARα activation leading to hepatocellular adenomas and carcinomas in rodents (AOP 37)